Generic Biosynthetic Pathways of Poly(Beta-L-Malic acids) (PMLAs) in Eukaryotic Cells.Glucose is transported into the cytoplasm where it is metabolized by glycolysis to produce pyruvate (green)
Biosynthetic Polymalic Acid as a Delivery Nanoplatform for Translational Cancer Medicine. Jianguo Zhang, et al. Trends Biochem Sci. 2021 Mar;46(3):213-224. PMC7580597, F2

Generic Biosynthetic Pathways of Poly(β-L-Malic acids) (PMLAs) in Eukaryotic Cells.Glucose is transported into the cytoplasm where it is metabolized by glycolysis to produce pyruvate (green). Excess CO2 activates the reductive extramitochondrial pathway to generate malate (blue). When exogenous carbonates are absent, intramitochondrial malate formation via the oxidative pathway takes place in the mitochondrial matrix through either the tricarboxylic acid (TCA) cycle or the glyoxylate shunt (orange). Through either pathway, malates are polymerized to form PMLA in the cytoplasm (gray). A PMLA synthetase has been proposed that possibly combines the activities of a malyl-AMP ligase and an unknown PMLA polymerase, in conjunction with an auxiliary peptide or enzyme (e.g., spherulin 3b in P. polycephalum) [,].

Automatic matches of the figure's words to Homo sapiens gene names (unchecked): ATP5F1A, ATP5F1B, ATP5F1C, ATP5F1D, ATP5F1E, ATP5MK, ATP5ME, ATP5MF, ATP5MG, ATP5MJ, ATP5PB, ATP5PD, ATP5PF, ATP5PO, ATP5IF1, ATP5MC1, ATP5MC2, ATP5MC3, ATP8A2, CXCR1, LAMC3, ERVK-9, ERVK-11, ERVK-19, BRCA2, FANCD2, PSEN1, OPN1MW, OPN1MW2, OPN1MW3, MTG1
